Insights from bioinformatics analysis reveal that lipopolysaccharide induces activation of chemokine-related signaling pathways in human nasal epithelial cells
Insights from bioinformatics analysis reveal that lipopolysaccharide induces activation of chemokine-related signaling pathways in human nasal epithelial cells. Shaolin Tan, et al. Sci Rep. 2024;14(NA). PMC10984988, F9

Schematic diagram displaying a hypothetical chain of events in which LPS intervention could markedly change the transcriptome of HNEpC, and then LPS could trigger inflammatory responses of HNEpC by regulating the expression of key genes in chemokines related signaling pathways

Possible Homo sapiens genes, matched automatically to the figure's text: TNF, LCN2, BIRC3, SAA1, NFKBIZ, CSF3, CCL20, IRAK2, CSF1, RELB
